Caption: Simplified overview of acetyl-CoA metabolism and associated naringenin synthesis pathway in S. cerevisiae. Acetyl-CoA is generated in different compartments in yeast, including mitochondria (blue), cytosol [], and peroxisome (not shown). Three genes (4CL, CHS, and CHI) for naringenin synthesis were introduced into yeast genome. In addition, the rate-limiting enzyme of CoA synthesis, pantothenate kinase (PanK), and PDH bypass (ALD6 and SeAcs L641P) were introduced into S. cerevisiae to improve its acetyl-CoA level in cytosol
Paper: Improving acetyl-CoA biosynthesis in Saccharomyces cerevisiae via the overexpression of pantothenate kinase and PDH bypass. Wenshan Liu, et al. Biotechnol Biofuels. 2017;10:41. PMC5316175, Fig. 1
Pathway figure: Simplified overview of acetyl-CoA metabolism and associated naringenin synthesis pathway in S
